Crotalid Venoms
Gallus gallus, Comparative Toxicogenomics Database, MeSH D003435

Interactions in context:
- Crotalid Venoms results in increased cleavage of and results in increased activity of F10 protein (PMID 32841740)
- Crotalid Venoms results in increased cleavage of and results in increased activity of F2 protein (PMID 32841740)

Effects on cell and tissue processes:
- Crotalid Venoms results in increased positive regulation of coagulation, in Plasma (PMID 32841740)
- Crotalid Venoms results in increased positive regulation of metallopeptidase activity, in Plasma (PMID 32841740)
